EC 2.3.1.57: diamine N-acetyltransferase (BRENDA) (part 5 of 5)

Protein in Bacillus subtilis: studied in [Forouhar 2005]
Substrates and products in Bacillus subtilis: acetyl-CoA + aminopropylcadaverine -> ? [Forouhar 2005]; acetyl-CoA + N1-acetylspermine -> CoA + N1,N12-diacetylspermine [Forouhar 2005]; acetyl-CoA + spermidine -> CoA + N1-acetylspermidine [Forouhar 2005]; acetyl-CoA + spermine -> CoA + N1-acetylspermine [Forouhar 2005]
KM in Bacillus subtilis: 0.031 mM for acetyl-CoA (pH 9) [Forouhar 2005]; 0.076 mM for spermine (pH 9) [Forouhar 2005]; 0.295 mM for N1-acetylspermine (pH 9) [Forouhar 2005]; 0.323 mM for spermidine (pH 9) [Forouhar 2005]; 0.41 mM for aminopropylcadaverine (pH 9) [Forouhar 2005]
kcat in Bacillus subtilis: 0.087 s-1 for spermidine (pH 9) [Forouhar 2005]; 0.1 s-1 for aminopropylcadaverine (pH 9) [Forouhar 2005]; 0.12 s-1 for N1-acetylspermine (pH 9) [Forouhar 2005]; 0.32 s-1 for spermine (pH 9) [Forouhar 2005]; 0.365 s-1 for acetyl-CoA (pH 9, cosubstrate: spermine) [Forouhar 2005]
Crystal structure in Bacillus subtilis: hanging drop vapor diffusion method, crystal structure of PaiA in complex with CoA at 1.9A resolution, crystals belong to space group C222(1), with cell parameters of alpha = 39.9 A, beta = 135.8 A and gamma = 132.4 A [Forouhar 2005]
Cloning in Bacillus subtilis: expression in Escherichia coli [Forouhar 2005]
Names used in Bacillus subtilis: N1-spermidine/spermine acetyltransferase [Forouhar 2005]; PaiA [Forouhar 2005]

Protein in Onchocerca volvulus: female adults [Wittich 1990]
Natural substrates and products in Onchocerca volvulus: enzyme is involved in polyamine degradation and excretion of excessive polyamines, release of N-acetylputrescine, role in the control of polyamine concentrations [Wittich 1990]
Substrates and products in Onchocerca volvulus: acetyl-CoA + 1,5-diaminopentane -> CoA + N1-acetyl-1,5-diaminopentane (at 45% of the rate with putrescine) [Wittich 1990]; acetyl-CoA + 1,6-diaminohexane -> CoA + N1-acetyl-1,6-diaminohexane (at 74% of the rate with putrescine) [Wittich 1990]; acetyl-CoA + histamine -> CoA + N-acetylhistamine (at about 30% of the rate with putrescine) [Wittich 1990]; acetyl-CoA + putrescine -> CoA + N-acetylputrescine (preference for putrescine) [Wittich 1990]; acetyl-CoA + spermidine -> CoA + N1-acetylspermidine (very poor substrate, at 2-4% of the rate with putrescine) [Wittich 1990]; acetyl-CoA + spermine -> CoA + N1-acetylspermine (very poor substrate, at 2-4% of the rate with putrescine) [Wittich 1990]; not: histone [Wittich 1990]; not: dopamine, serotonin [Wittich 1990]
Inhibitors (-) in Onchocerca volvulus: Berenil (competitive with respect to putrescine, i.e. diminazene aceturate) [Wittich 1990]; Pentamidine (weak) [Wittich 1990]
Ki in Onchocerca volvulus: 0.0042 mM for Berenil [Wittich 1990]
KM in Onchocerca volvulus: 0.33 mM for putrescine [Wittich 1990]
Specific activity in Onchocerca volvulus: 0.0006 µmol/min/mg [Wittich 1990]
Purification in Onchocerca volvulus: partial [Wittich 1990]

Protein in Enterococcus faecalis: studied in [Li 2019]
Substrates and products in Enterococcus faecalis: acetyl-CoA + N1-acetylspermine -> CoA + N1,N12-diacetylspermine [Li 2019]; acetyl-CoA + norspermidine -> CoA + N1-acetylnorspermidine [Li 2019]; acetyl-CoA + spermidine -> CoA + N1-acetylspermidine [Li 2019]; acetyl-CoA + spermine -> CoA + N1-acetylspermine (preferred substrate) [Li 2019]
KM in Enterococcus faecalis: 0.045 mM for spermine (at pH 7.5 and 30°C) [Li 2019]; 0.769 mM for spermidine (at pH 7.5 and 30°C) [Li 2019]
kcat in Enterococcus faecalis: 1.58 s-1 for spermidine (at pH 7.5 and 30°C) [Li 2019]; 9.21 s-1 for spermine (at pH 7.5 and 30°C) [Li 2019]
kcat/KM in Enterococcus faecalis: 2 mM-1 s-1 for spermidine (at pH 7.5 and 30°C) [Li 2019]; 200 mM-1 s-1 for spermine (at pH 7.5 and 30°C) [Li 2019]
Cloning in Enterococcus faecalis: expressed in Escherichia coli BL21(DE3) cells [Li 2019]
Purification in Enterococcus faecalis: Hi-Trap column chromatography [Li 2019]
Names used in Enterococcus faecalis: bltD [Li 2019]; spermidine/spermine N-acetyltransferase [Li 2019]; SSAT [Li 2019]

Protein in Staphylococcus aureus: A0A0H2XGJ0 [Li 2019]
Natural substrates and products in Staphylococcus aureus: acetyl-CoA + norspermidine -> CoA + N1-acetylnorspermidine [Li 2019]; acetyl-CoA + spermidine -> CoA + N1-acetylspermidine [Li 2019]; acetyl-CoA + spermine -> CoA + N1-acetylspermine (preferred substrate) [Li 2019]
KM in Staphylococcus aureus: 0.295 mM for spermine (at pH 7.5 and 30°C) [Li 2019]; 1.33 mM for spermidine (at pH 7.5 and 30°C) [Li 2019]
kcat in Staphylococcus aureus: 2.48 s-1 for spermidine (at pH 7.5 and 30°C) [Li 2019]; 3.52 s-1 for spermine (at pH 7.5 and 30°C) [Li 2019]
kcat/KM in Staphylococcus aureus: 1.8 mM-1 s-1 for spermidine (at pH 7.5 and 30°C) [Li 2019]; 12 mM-1 s-1 for spermine (at pH 7.5 and 30°C) [Li 2019]
Names used in Staphylococcus aureus: SpeG [Li 2019]; spermidine/spermine N-acetyltransferase [Li 2019]; SSAT [Li 2019]

Protein in [Candida] boidinii CBS 5777: CBS 5777 [Haywood 1985]
Natural substrates and products in [Candida] boidinii CBS 5777: acetyl-CoA + spermidine -> CoA + N1-acetylspermidine (breakdown of spermidine and putrescine, key agent in the supply of nitrogen to the cell) [Haywood 1985]
Substrates and products in [Candida] boidinii CBS 5777: acetyl-CoA + N-acetylputrescine -> CoA + N1,N4-diacetylputrescine [Haywood 1985]; acetyl-CoA + putrescine -> CoA + N-acetylputrescine [Haywood 1985]; acetyl-CoA + spermidine -> CoA + N1-acetylspermidine (product: + N8-acetylspermidine, ratio N1 acetylspermidine:N8-acetylspermidine is 50:45) [Haywood 1985]; not: methylamine, dimethylamine, di-n-butylamine, L-lysine, benzylamine, semicarbazide, L-serine, glyoxylate, oxaloacetate, 4-aminobenzoate, 2-aminobenzoate [Haywood 1985]

Protein in Vibrio cholerae N16961: speG (Q9KL03) (serotype O1, gene speG or VCA0947) [Filippova 2015a]; speG (Q9KL03) (serotype O1, gene speG) [Filippova 2015b]
Natural substrates and products in Vibrio cholerae N16961: 3 acetyl-CoA + 2 spermine -> 3 CoA + N1-acetylspermine + N1,N12-diacetylspermine [Filippova 2015a, Filippova 2015b]; 3 acetyl-CoA + spermidine -> 3 CoA + N1,N4,N8-triacetylspermidine [Filippova 2015a, Filippova 2015b]
Substrates and products in Vibrio cholerae N16961: spermine and spermidine are the preferential substrates, no activity with cadaverine. Conformational differences between enzyme SpeG ligand-free and liganded structures, allosteric substrate binding site structure, overview [Filippova 2015a]; substrate-induced allosteric change of quaternary structure of spermidine N-acetyltransferase SpeG, overview [Filippova 2015b]

Protein in Thermoplasma acidophilum: paiA (Q9HL57) [Filippova 2011]
Substrates and products in Thermoplasma acidophilum: 3 acetyl-CoA + spermidine -> 3 CoA + N1,N4,N8-triacetylspermidine (cased on structural and docking analysis, it is expected that Glu53 and Tyr93 are key residues for recognizing spermidine) [Filippova 2011]
Function in Thermoplasma acidophilum: physiological function (the enzyme is involved in the negative control of sporulation and degradative enzyme production) [Filippova 2011]
Crystal structure in Thermoplasma acidophilum: crystal structure is determined in an apo-form and in complex with its natural ligand (acetyl coenzyme A) and in complex with a product of reaction (coenzyme A) obtained by cocrystallization with spermidine [Filippova 2011]
Names used in Thermoplasma acidophilum: PaiA [Filippova 2011]; Ta0374 [Filippova 2011]

Protein in Bacillus subtilis subsp. natto: bltD (D4FZ53) [Kobayashi 2017]
Natural substrates and products in Bacillus subtilis subsp. natto: acetyl-CoA + spermine -> CoA + N1-acetylspermine [Kobayashi 2017]
Expression in Bacillus subtilis subsp. natto: up-regulated (bltD gene expression is strongly increased by spermine but not agmatine, putrescine or spermidine addition) [Kobayashi 2017]
Names used in Bacillus subtilis subsp. natto: bltD [Kobayashi 2017]; spermidine/spermine acetyltransferase [Kobayashi 2017]; SSAT [Kobayashi 2017]

Protein in Trichosporon melibiosaceum: CBS 6087 [Haywood 1985]
Reaction and mechanism in Trichosporon melibiosaceum: acetyl-CoA + an alkane-alpha,omega-diamine = CoA + an N-acetyldiamine (sequential mechanism) [Haywood 1985]
Substrates and products in Trichosporon melibiosaceum: acetyl-CoA + putrescine -> CoA + N-acetylputrescine [Haywood 1985]; acetyl-CoA + spermidine -> CoA + N1-acetylspermidine [Haywood 1985]
Localisation in Trichosporon melibiosaceum: mitochondrion [Haywood 1985]

Protein in [Candida] methanosorbosa: CBS 6853 [Haywood 1985]
Reaction and mechanism in [Candida] methanosorbosa: acetyl-CoA + an alkane-alpha,omega-diamine = CoA + an N-acetyldiamine (sequential mechanism) [Haywood 1985]
Substrates and products in [Candida] methanosorbosa: acetyl-CoA + putrescine -> CoA + N-acetylputrescine [Haywood 1985]
Localisation in [Candida] methanosorbosa: mitochondrion [Haywood 1985]

Protein in Staphylococcus aureus USA300: A0A0H2XGJ0 [Li 2019]
Natural substrates and products in Staphylococcus aureus USA300: acetyl-CoA + norspermidine -> CoA + N1-acetylnorspermidine [Li 2019]; acetyl-CoA + spermidine -> CoA + N1-acetylspermidine [Li 2019]; acetyl-CoA + spermine -> CoA + N1-acetylspermine (preferred substrate) [Li 2019]

Protein in Trichosporon melibiosaceum CBS 6087: CBS 6087 [Haywood 1985]
Substrates and products in Trichosporon melibiosaceum CBS 6087: acetyl-CoA + putrescine -> CoA + N-acetylputrescine [Haywood 1985]; acetyl-CoA + spermidine -> CoA + N1-acetylspermidine [Haywood 1985]

Protein in [Candida] methanosorbosa CBS 6853: CBS 6853 [Haywood 1985]
Substrates and products in [Candida] methanosorbosa CBS 6853: acetyl-CoA + putrescine -> CoA + N-acetylputrescine [Haywood 1985]

Protein in Escherichia coli LY180: A0A0M3KKU5 [Sugiyama 2016]
Natural substrates and products in Escherichia coli LY180: acetyl-CoA + spermidine -> CoA + N1-acetylspermidine [Sugiyama 2016]

Protein in Bacillus subtilis subsp. natto BEST195: bltD (D4FZ53) [Kobayashi 2017]
Natural substrates and products in Bacillus subtilis subsp. natto BEST195: acetyl-CoA + spermine -> CoA + N1-acetylspermine [Kobayashi 2017]

Protein in Mus musculus C57BL/6JOlaHsd: Sat1 (P48026) [Pirnes-Karhu 2015]

References:
[Haywood 1985] Haywood, G.W.; Large, P.J. The occurrence, subcellular localization and partial purification of diamine acetyltransferase in the yeast Candida boidinii grown on spermidine or putrescine as sole nitrogen source (1985), Eur. J. Biochem., 148, 277-283.
[Wittich 1990] Wittich, R.M.; Walter, R.D. Putrescine N-acetyltransferase in Onchocerca volvulus and Ascaris suum, an enzyme which is involved in polyamine degradation and release of N-acetylputrescine (1990), Mol. Biochem. Parasitol., 38, 13-18.
[Forouhar 2005] Forouhar, F.; Lee, I.S.; Vujcic, J.; Vujcic, S.; Shen, J.; Vorobiev, S.M.; Xiao, R.; Acton, T.B.; Montelione, G.T.; Porter, C.W.; Tong, L. Structural and functional evidence for Bacillus subtilis PaiA as a novel N1-spermidine/spermine acetyltransferase (2005), J. Biol. Chem., 280, 40328-40336.
[Filippova 2015a] Filippova, E.V.; Kuhn, M.L.; Osipiuk, J.; Kiryukhina, O.; Joachimiak, A.; Ballicora, M.A.; Anderson, W.F. A novel polyamine allosteric site of SpeG from Vibrio cholerae is revealed by its dodecameric structure (2015), J. Mol. Biol., 427, 1316-1334.
[Filippova 2015b] Filippova, E.V.; Weigand, S.; Osipiuk, J.; Kiryukhina, O.; Joachimiak, A.; Anderson, W.F. Substrate-induced allosteric change in the quaternary structure of the spermidine N-acetyltransferase SpeG (2015), J. Mol. Biol., 427, 3538-3553.
[Pirnes-Karhu 2015] Pirnes-Karhu, S.; Maeaettae, J.; Finnilae, M.; Alhonen, L.; Uimari, A. Overexpression of spermidine/spermine N1-acetyltransferase impairs osteoblastogenesis and alters mouse bone phenotype (2015), Transgenic Res., 24, 253-265.
[Filippova 2011] Filippova, E.; Shuvalova, L.; Minasov, G.; Kiryukhina, O.; Zhang, Y.; Clancy, S.; Radhakrishnan, I.; Joachimiak, A.; Anderson, W. Crystal structure of the novel PaiA N-acetyltransferase from Thermoplasma acidophilum involved in the negative control of sporulation and degradative enzyme production (2011), Proteins, 79, 2566-2577 .
[Sugiyama 2016] Sugiyama, S.; Ishikawa, S.; Tomitori, H.; Niiyama, M.; Hirose, M.; Miyazaki, Y.; Higashi, K.; Murata, M.; Adachi, H.; Takano, K.; Murakami, S.; Inoue, T.; Mori, Y.; Kashiwagi, K.; Igarashi, K.; Matsumura, H. Molecular mechanism underlying promiscuous polyamine recognition by spermidine acetyltransferase (2016), Int. J. Biochem. Cell Biol., 76, 87-97 .
[Kobayashi 2017] Kobayashi, K.; Kubo, Y.; Horii, Y.; Nishiwaki, T.; Kamiyama, S.; Sone, H.; Watanabe, S. Bacterial degradation of spermine and expression of spermidine/spermine acetyltransferase in Bacillus subtilis (natto) under liquid cultivation (2017), J. Gen. Appl. Microbiol., 63, 373-376 .
[Li 2019] Li, B.; Maezato, Y.; Kim, S.H.; Kurihara, S.; Liang, J.; Michael, A.J. Polyamine-independent growth and biofilm formation, and functional spermidine/spermine N-acetyltransferases in Staphylococcus aureus and Enterococcus faecalis (2019), Mol. Microbiol., 111, 159-175 .